Caption: Diagram depicting the secretion of agrin from the presynaptic membrane and its interaction with Lrp4, which results in reorganization and reorientation of MuSK, promoting a signaling pathway that leads to synaptic differentiation, including clustering of AChRs. This involves recruiting rapsyn which links AChRs to the cytoskeleton (not shown).
Paper: Myasthenia Gravis: Epidemiology, Pathophysiology and Clinical Manifestations. Laura Dresser, et al. J Clin Med. 2021 Jun;10(11):2235. PMC8196750, F1
Pathway figure: Myasthenia Gravis: Epidemiology, Pathophysiology and Clinical Manifestations
